MNXR175585: N-Acetylneuraminate monooxygenase

Reaction: N-acetylneuraminate (MNXM1106046) + a reduced two electron carrier (MNXM36) + O2 (MNXM735438) = N-glycoloylneuraminate (MNXM1106131) + Acceptor (MNXM8975) + H2O (WATER)
Not balanced or not checked.
Compounds:
- N-acetylneuraminate (MNXM1106046; chebi:35418), C11H18NO9, charge -1, SMILES CC(=O)N[C@H]1[C@H]([C@H](O)[C@H](O)CO)OC(O)(C(=O)[O-])C[C@@H]1O
- a reduced two electron carrier (MNXM36; metacycM:Donor-H2), H4*, charge 0, SMILES [H][*]([H])([H])[H]
- O2 (MNXM735438; chebi:15379), O2, charge 0, SMILES O=O
- N-glycoloylneuraminate (MNXM1106131; chebi:29025), C11H18NO10, charge -1, SMILES O=C(CO)N[C@H]1[C@H]([C@H](O)[C@H](O)CO)OC(O)(C(=O)[O-])C[C@@H]1O
- Acceptor (MNXM8975; keggC:C00028)
- H2O (WATER; mnx:WATER), H2O, charge 0, SMILES [H]O[H]
EC numbers: 1.14.18.2 (CMP-N-acetylneuraminate monooxygenase)

The same reaction in each source database:
- ModelSEED rxn20229 (N-Acetylneuraminate monooxygenase; N-ACETYLNEURAMINATE-MONOOXYGENASE-RXN.c): O2 + Neu5Ac + Donor-H2 = H2O + NeuNGc + Acceptor
